microRNA: hsa-miR-4294
Species: Homo sapiens
Database: miRTarBase
Content: experimentally tested microRNA to target interactions; genes are those of the organism named

Weak evidence from HITS-CLIP, PMID 19536157 (3):
CKMT1A, ZFP30, GDF7

Weak evidence from HITS-CLIP, PMID 21572407 (3):
- ORAI2 (ORAI calcium release-activated calcium modulator 2)
- RFK (riboflavin kinase)
- RRP7A (ribosomal RNA processing 7 homolog A)

Weak evidence from HITS-CLIP, PMID 22927820 (2):
- ACOT9 (acyl-CoA thioesterase 9)
- GJD2 (gap junction protein delta 2)

Weak evidence from HITS-CLIP, PMID 23313552 (6):
ATP5MC1, CAMKK2, RAD51, RCC2, SLC26A2, SSR2

Weak evidence from HITS-CLIP, PMID 23824327 (59):
- SKAP2 (src kinase associated phosphoprotein 2)
- RBBP4 (RB binding protein 4, chromatin remodeling factor)
- HYCC2 (hyccin PI4KA lipid kinase complex subunit 2)
- LPP (LIM domain containing preferred translocation partner in lipoma)
- AK1 (adenylate kinase 1)
- OXA1L (OXA1L mitochondrial inner membrane insertase)
- MYCBP (MYC binding protein)
- WHAMM (WASP homolog associated with actin, golgi membranes and microtubules)
- SNAP29 (synaptosome associated protein 29)
- SLC25A16 (solute carrier family 25 member 16)
- ELK1 (ETS transcription factor ELK1)
- ZNF440 (zinc finger protein 440)
- PIWIL1 (piwi like RNA-mediated gene silencing 1)
- FBXL2 (F-box and leucine rich repeat protein 2)
- GARIN1A (golgi associated RAB2 interactor 1A)
- SMPD1 (sphingomyelin phosphodiesterase 1)
- IKZF3 (IKAROS family zinc finger 3)
- ZNF106 (zinc finger protein 106)
- TIMM8A (translocase of inner mitochondrial membrane 8A)
- CD82 (CD82 molecule)
- PAN2 (poly(A) specific ribonuclease subunit PAN2)
- DCTN6 (dynactin subunit 6)
- GMCL1 (germ cell-less 1, spermatogenesis associated)
- YIPF4 (Yip1 domain family member 4)
- ADAMTS4 (ADAM metallopeptidase with thrombospondin type 1 motif 4)
- GTF2H5 (general transcription factor IIH subunit 5)
- LRAT (lecithin retinol acyltransferase)
- PRR23A (proline rich 23A)
- IL10RB (interleukin 10 receptor subunit beta)
- WDR13 (WD repeat domain 13)
- LRRC2 (leucine rich repeat containing 2)
- FSD2 (fibronectin type III and SPRY domain containing 2)
- FGD6 (FYVE, RhoGEF and PH domain containing 6)
- PLEKHM3 (pleckstrin homology domain containing M3)
- C1orf50 (chromosome 1 open reading frame 50)
- THAP1 (THAP domain containing 1)
- OCIAD2 (OCIA domain containing 2)
- JPH2 (junctophilin 2)
- AGO3 (argonaute RISC catalytic component 3)
- ANKRD9 (ankyrin repeat domain 9)
- SCN2B (sodium voltage-gated channel beta subunit 2)
- KIAA0319L (KIAA0319 like)
- STRN3 (striatin 3)
- CCR6 (C-C motif chemokine receptor 6)
- SLC35F6 (solute carrier family 35 member F6)
- MAPK14 (mitogen-activated protein kinase 14)
- NUBPL (NUBP iron-sulfur cluster assembly factor, mitochondrial)
- ZNF573 (zinc finger protein 573)
- CD226 (CD226 molecule)
- UBE2V2 (ubiquitin conjugating enzyme E2 V2)
- SLC16A1 (solute carrier family 16 member 1)
- ZNF429 (zinc finger protein 429)
- KIAA0930 (KIAA0930)
- PTCHD3 (patched domain containing 3 (gene/pseudogene))
- SLC25A33 (solute carrier family 25 member 33)
- ICOSLG (inducible T cell costimulator ligand)
- C2orf15 (chromosome 2 open reading frame 15)
- ELP2 (elongator acetyltransferase complex subunit 2)
- KBTBD6 (kelch repeat and BTB domain containing 6)

Weak evidence from HITS-CLIP, PMID 24906430 (1):
- ANG (angiogenin)

Weak evidence from HITS-CLIP, PMID 27418678 (55):
LPIN1, ZC2HC1C, H2AC12, ANKS4B, POTED, ZNF708, TRIM72, LINC01551, GMEB1, CLDN19, ZNF417, ATP5PB, H4C3, EPB42, RNF14, KIF3B, ELMOD1, FBXL18, POLR3A, ZNF426, HSPA4L, TTLL12, ABL2, APOA1, PIGM,
HOOK3, CERS4, SF3A1, PRELID2, ZNF699, OSTF1, ZNF431, FFAR2, TECPR1, CALCOCO2, SEMA3E, YY1, SMAGP, PNPLA3, SACK1D, MAGT1, CNDP1, PRRT3, RAB9A, AKAP5, CRPPA, C5orf24, RNF149, MCOLN2, WEE1,
NFKBIB, DNAL1, SWSAP1, RNF125, ZBTB37

Weak evidence from PAR-CLIP, PMID 20371350 (2):
- MYO1C (myosin IC)
- SF1 (splicing factor 1)

Weak evidence from PAR-CLIP, PMID 21572407 (2):
- H2BC21 (H2B clustered histone 21)
- ZBTB8A (zinc finger and BTB domain containing 8A)

Weak evidence from PAR-CLIP, PMID 22012620 (8):
EZR, CENPA, TIMM29, ACTR2, MTA3, QSER1, ZNF485, KY

Weak evidence from PAR-CLIP, PMID 22100165 (3):
- AQR (aquarius intron-binding spliceosomal factor)
- SLC71A3P (solute carrier family 71 member 3, pseudogene)
- VNN1 (vanin 1)

Weak evidence from PAR-CLIP, PMID 22291592 (1):
SEMA7A

Weak evidence from PAR-CLIP, PMID 23446348 (2):
- FBXO27 (F-box protein 27)
- MCAM (melanoma cell adhesion molecule)

Weak evidence from PAR-CLIP, PMID 23592263 (9):
- APAF1 (apoptotic peptidase activating factor 1)
- BSCL2 (BSCL2 lipid droplet biogenesis associated, seipin)
- CYP1A1 (cytochrome P450 family 1 subfamily A member 1)
- DDA1 (DET1 and DDB1 associated 1)
- DPM2 (dolichyl-phosphate mannosyltransferase subunit 2, regulatory)
- GABARAP (GABA type A receptor-associated protein)
- LSM1 (LSM1 homolog, mRNA degradation associated)
- NUP133 (nucleoporin 133)
- TPM3 (tropomyosin 3)

Weak evidence from PAR-CLIP, PMID 23708386 (1):
USP46

Weak evidence from PAR-CLIP, PMID 26701625 (8):
BSG, CAPNS1, CIAO1, HSPG2, NFIX, SETD2, SPECC1L, TMEM86B

Weak evidence from PAR-CLIP, PMID 27292025 (6):
HEATR5A, INIP, ZNF347, DNAJB4, PRPF38A, APOBEC4
